Stat5a-Jak2 complex
Mus musculus, CORUM

The phosphorylation of STAT5 associated with JAK2 was found to be induced in the absence of JAK3 activation.

Functions: T cell differentiation
Purification: coimmunoprecipitation
Reference: PMID 9834069

Subunits (2):
- Jak2 (Janus kinase 2): Tyrosine-protein kinase JAK2
- Stat5a (signal transducer and activator of transcription 5A): Signal transducer and activator of transcription 5A
